A mathematical model


Species
- GAL3ST1: symbol species_0; initial 0; UniProt Q99999 GAL3ST1
- Neolacto series: symbol species_1; initial 0
- LM1: symbol species_2; initial 0
- GLA: symbol species_3; initial 0; UniProt P06280 GLA
- A4GALT: symbol species_4; initial 0; UniProt Q9NPC4 A4GALT
- Ganglio series: symbol species_5; initial 0
- B3GALT2: symbol species_6; initial 0; UniProt O43825 B3GALT2
- Globo series: symbol species_7; initial 0
- B4GALT3: symbol species_8; initial 0; UniProt O60512 B4GALT3
- f6583: symbol species_9; initial 0
- Lc3Cer: symbol species_10; initial 0
- GBA3: symbol species_11; initial 0; UniProt Q9H227 GBA3
- Gala-Series: symbol species_12; initial 0
- ST3GAL5: symbol species_13; initial 0; UniProt Q9UNP4 ST3GAL5
- d1d0c: symbol species_14; initial 0
- GM4: symbol species_15; initial 0
- SM4: symbol species_16; initial 0
- GA2: symbol species_17; initial 0
- GlcCer: symbol species_18; initial 0
- B3GNT5: symbol species_19; initial 0; UniProt Q9BYG0 B3GNT5
- B4GALT4: symbol species_20; initial 0; UniProt O60513 B4GALT4
- B3GALT1: symbol species_21; initial 0; UniProt Q9Y5Z6 B3GALT1
- isoGlobo series: symbol species_22; initial 0
- NEU3: symbol species_23; initial 0; UniProt Q9UQ49 NEU3
- UGT8: symbol species_24; initial 0; UniProt Q16880 UGT8
- GALC: symbol species_25; initial 0; UniProt P54803 GALC
- B4GALT6: symbol species_26; initial 0; UniProt Q9UBX8 B4GALT6
- GBA1: symbol species_27; initial 0; UniProt P04062 GBA1
- a0309: symbol species_28; initial 0
- iGb3: symbol species_29; initial 0
- Lacto series: symbol species_30; initial 0
- Gb3: symbol species_31; initial 0
- Ceramide: symbol species_32; initial 0
- fc784: symbol species_33; initial 0
- fbb86: symbol species_34; initial 0
- SM3: symbol species_35; initial 0
- B4GALT5: symbol species_36; initial 0; UniProt O43286 B4GALT5
- B4GALT1: symbol species_37; initial 0; UniProt O60513 B4GALT4
- nLc4Cer: symbol species_38; initial 0
- CDG: symbol species_39; initial 0
- A3GALT2: symbol species_40; initial 0; UniProt U3KPV4 A3GALT2
- NEU4: symbol species_41; initial 0; UniProt Q8WWR8 NEU4
- ARSA: symbol species_42; initial 0; UniProt P15289 ARSA
- GalCer: symbol species_43; initial 0
- LacCer: symbol species_44; initial 0
- GM3: symbol species_45; initial 0
- GBA2: symbol species_46; initial 0; UniProt Q9HCG7 GBA2
- B4GALNT1: symbol species_47; initial 0; UniProt Q00973 B4GALNT1
- UGCG: symbol species_48; initial 0; UniProt Q16739 UGCG

Reactions
1. id10f4da4 (biochemical reaction): Gb3 => LacCer
   catalyst: GLA
   rhea 21113, PMID 10838196
   EC:3.2.1.22
2. id94d2465e (biochemical reaction): LacCer => SM3
   catalyst: GAL3ST1
   rhea 41737, PMID 8830034
   EC:2.8.2.11
3. id88904eaf (biochemical reaction): LacCer => Lc3Cer
   catalyst: B3GNT5
   rhea 13906
   EC:2.4.1.206
4. id1597e3de (biochemical reaction): SM4 => GalCer
   catalyst: ARSA
   rhea 21301
   EC:3.1.6.8
5. ided73b3bd (biochemical reaction): GalCer => GM4
   catalyst: ST3GAL5
   rhea 47601
   EC:2.4.3.9
6. id5af04a66 (biochemical reaction): nLc4Cer => Neolacto series
7. idd7441376 (biochemical reaction): GlcCer => Ceramide
   catalyst: f6583
   rhea 13270
   EC:3.2.1.45
8. idf7aa2cdc (biochemical reaction): iGb3 => isoGlobo series
9. idd3dd9eb2 (biochemical reaction): GlcCer => LacCer
   catalyst: fbb86
   rhea 31496
   EC:2.4.1.274
10. idbcddf9c6 (biochemical reaction): GalCer => SM4
   catalyst: GAL3ST1
   rhea 20614, PMID 8830034
   EC:2.8.2.11
11. iddc3180a0 (biochemical reaction): LacCer => GlcCer
   rhea 48061, PMID 4522795
12. idb1ea2378 (biochemical reaction): Ceramide => GalCer
   catalyst: UGT8
   rhea 13094
   EC:2.4.1.47
13. ide1f25224 (biochemical reaction): GalCer => Ceramide
   catalyst: GALC
   rhea 14298
   EC:3.2.1.46
14. id73ac7e66 (biochemical reaction): LacCer => GM3
   catalyst: ST3GAL5
   rhea 18418
   EC:2.4.3.9
15. id47b919de (biochemical reaction): GA2 => Ganglio series
16. id6fd32dd2 (biochemical reaction): Gb3 => Globo series
17. id404385e9 (biochemical reaction): GalCer => CDG
   catalyst: A4GALT
   rhea 60061
18. id68c1f8c2 (biochemical reaction): LM1 => Lacto series
19. id95254408 (biochemical reaction): LacCer => Gb3
   catalyst: A4GALT
   rhea 11925
   EC:2.4.1.228
20. idbc675d7d (biochemical reaction): Lc3Cer => nLc4Cer
   catalyst: d1d0c
   rhea 31500
   EC:2.4.1.275
21. id99d1eda9 (biochemical reaction): LacCer => GA2
   catalyst: B4GALNT1
   rhea 47565, PMID 7890749
   EC:2.4.1.92
22. ida26a014c (biochemical reaction): LacCer => iGb3
   catalyst: A3GALT2
   rhea 42001, PMID 10854427
   EC:2.4.1.87
23. id13892494 (biochemical reaction): GM3 => LacCer
   catalyst: fc784
   rhea 47901
   EC:3.2.1.18
24. id9879c7fd (biochemical reaction): CDG => Gala-Series
25. id6293722a (biochemical reaction): Lc3Cer => LM1
   catalyst: a0309
   rhea 16046
   EC:2.4.1.86
26. id12a750be (biochemical reaction): Ceramide => GlcCer
   catalyst: UGCG
   rhea 12089
   EC:2.4.1.80
27. ida3a19eec (biochemical reaction): GM3 => Ganglio series

This is WP5292 (SBML model, repository egonw/lipidmaps-wp-curation).

Publication: PMID 15938018

Glycosphingolipid metabolism, based on sphingomap. Initial top level pathway